Reaction: 1,2-Diacyl-sn-glycerol(16:1(9Z)/16:0) (MNXM1091520) + Phosphatidylethanolamine(20:5(5Z,8Z,11Z,14Z,17Z)/16:0) (MNXM1093900) = 1-20:5(5Z,8Z,11Z,14Z,17Z)-2-lysophosphatidylethanolamine (MNXM1091657) + Triacylglycerol (16:1(9Z)/16:0/16:0) (MNXM1094190)
Not balanced or not checked.
Compounds:
- 1,2-Diacyl-sn-glycerol(16:1(9Z)/16:0) (MNXM1091520; biggM:12dgr1619Z160)
- Phosphatidylethanolamine(20:5(5Z,8Z,11Z,14Z,17Z)/16:0) (MNXM1093900; biggM:pe205n3160)
- 1-20:5(5Z,8Z,11Z,14Z,17Z)-2-lysophosphatidylethanolamine (MNXM1091657; biggM:1agpe205)
- Triacylglycerol (16:1(9Z)/16:0/16:0) (MNXM1094190; biggM:tag1619Z160160)

The same reaction in each source database:
- BiGG: 1-20:5(5Z,8Z,11Z,14Z,17Z)-2-lysophosphatidylethanolamine + Triacylglycerol (16:1(9Z)/16:0/16:0) = 1,2-Diacyl-sn-glycerol(16:1(9Z)/16:0) + Phosphatidylethanolamine(20:5(5Z,8Z,11Z,14Z,17Z)/16:0)

Names: Phospholipid: diacylglycerol acyltransferase (16:1(9Z)/16:0/16:0)

Source identifiers: BiGG PLDAGAT_HDE_PALM_PALM_PE_14_c
MetaNetX MNXR161512
